MetaCyc pathway: superpathway of purines degradation in plants

26 reactions in ModelSEED biochemistry, ordered through shared intermediates.

1. rxn00130 | AMP aminohydrolase | H2O + AMP + H+ => NH3 + IMP | EC 3.5.4.17, 3.5.4.6; dG'0 -6.6 +/- 0.5 kcal/mol (eQuilibrator)
2. rxn00831 | Inosine 5'-monophosphate phosphohydrolase | H2O + IMP <=> Phosphate + Inosine | EC 3.1.3.5, 3.1.3.99; dG'0 -3.0 +/- 0.0 kcal/mol (openTECR)
3. rxn01299 | Inosine ribohydrolase | H2O + Inosine <=> D-Ribose + HYXN | EC 3.2.2.1, 3.2.2.2, 3.2.2.8; dG'0 -2.9 +/- 0.0 kcal/mol (openTECR)
4. rxn01297 | hypoxanthine:NAD+ oxidoreductase | H2O + NAD + HYXN <=> NADH + H+ + XAN | EC 1.17.1.4
5. rxn01522 | xanthine:NAD+ oxidoreductase | H2O + NAD + XAN <=> NADH + H+ + Urate | EC 1.1.1.204, 1.17.1.4
6. rxn01523 | Urate:oxygen oxidoreductase | H2O + O2 + Urate => H2O2 + 5-Hydroxyisourate | EC 1.7.3.3
7. rxn04453 | 5-hydroxyisourate amidohydrolase | H2O + 5-Hydroxyisourate => H+ + 5-Hydroxy-2-oxo-4-ureido-2,5-dihydro-1H-imidazole-5-carboxylate | EC 3.5.2.17
8. rxn04456 | 2-oxo-4-hydroxy-4-carboxy-5-ureidoimidazoline decarboxylase | H+ + 5-Hydroxy-2-oxo-4-ureido-2,5-dihydro-1H-imidazole-5-carboxylate => CO2 + Allantoin | EC 4.1.1.-
9. rxn00913 | Guanosine 5'-monophosphate phosphohydrolase | H2O + GMP <=> Phosphate + Guanosine | EC 3.1.3.5
10. rxn01226 | Guanosine ribohydrolase | H2O + Guanosine <=> D-Ribose + Guanine | EC 3.2.2.1, 3.2.2.8; dG'0 -1.0 +/- 0.7 kcal/mol (eQuilibrator)
11. rxn01225 | Guanine aminohydrolase | H2O + H+ + Guanine <=> NH3 + XAN | EC 3.5.4.3
12. rxn01545 | Xanthosine ribohydrolase | H2O + Xanthosine <=> D-Ribose + XAN | EC 3.2.2.1, 3.2.2.8
13. rxn26066 | RXN0-363.c | H2O + Xanthosine <=> XAN + RIBOSE | EC 3.2.2.1
14. rxn46850 | unnamed reaction | H2O2 => H2O + O2 + Urate | EC 1.7.3.3
15. rxn00562 | (S)-ureidoglycolate urea-lyase (glyoxylate-forming) | Ureidoglycolate <=> Glyoxalate + Urea | EC 4.3.2.3; dG'0 1.2 +/- 0.0 kcal/mol (openTECR)
16. rxn01746 | Allantoate amidinohydrolase | H2O + Allantoate <=> Urea + Ureidoglycolate | EC 3.5.3.4; dG'0 0.9 +/- 0.0 kcal/mol (openTECR)
17. rxn00834 | IMP:NAD+ oxidoreductase | H2O + NAD + IMP <=> NADH + H+ + XMP | EC 1.1.1.205
18. rxn01961 | Xanthosine 5'-phosphate phosphohydrolase | H2O + XMP <=> Phosphate + Xanthosine | EC 3.1.3.5; dG'0 -3.4 +/- 0.6 kcal/mol (eQuilibrator)
19. rxn15307 | Xanthosine ribohydrolase | H2O + Xanthosine => XAN + beta-D-Ribofuranose | EC 3.2.2.1
20. rxn01547 | Guanosine aminohydrolase | H2O + H+ + Guanosine => NH3 + Xanthosine | EC 3.5.4.15
21. rxn15229 | Guanosine ribohydrolase | H2O + Guanosine => Guanine + beta-D-Ribofuranose | EC 3.2.2.1; dG'0 -3.4 +/- 0.7 kcal/mol (eQuilibrator)
22. rxn15248 | Inosine ribohydrolase | H2O + Inosine => HYXN + beta-D-Ribofuranose | EC 3.2.2.1, 3.2.2.2; dG'0 -2.9 +/- 0.0 kcal/mol (openTECR)
23. rxn15334 | (S)(+)-Allantoin amidohydrolase | H2O + (S)(+)-Allantoin <=> H+ + Allantoate | EC 3.5.2.5
24. rxn19932 | inosine ribohydrolase | H2O + Inosine => HYXN + RIBOSE | EC 3.2.2.2; dG'0 -3.6 +/- 0.5 kcal/mol (eQuilibrator)
25. rxn24134 | RXN-6201.x | H+ + 5-Hydroxy-2-oxo-4-ureido-2,5-dihydro-1H-imidazole-5-carboxylate => CO2 + (S)(+)-Allantoin | EC 4.1.1.97
26. rxn26067 | guanosine hydrolase | H2O + Guanosine => Guanine + RIBOSE | EC 3.2.2.1; dG'0 -2.9 +/- 0.7 kcal/mol (eQuilibrator)

Classes: Urate Degradation; Aromatic Compound Degradation; Degradation/Utilization/Assimilation

Contains: adenosine nucleotides degradation I; allantoin degradation to glyoxylate I; allantoin degradation to ureidoglycolate I (urea producing); guanosine nucleotides degradation I; guanosine nucleotides degradation II; purine nucleotides degradation I (plants); superpathway of guanosine nucleotides degradation (plants); urate conversion to allantoin I